HOG1 regulon
Saccharomyces cerevisiae S288C, Gene Ontology annotations (SGD)

Regulator gene: S000004103, mitogen-activated protein kinase HOG1

Activated targets (7):
- YHR022C (S000001064), uncharacterized protein: target of positive regulation of transcription by RNA polymerase II, mutant phenotype, PMID 23435728
- SPS100 (S000001181), Sps100p: target of positive regulation of transcription by RNA polymerase II, mutant phenotype, PMID 23435728
- YHR140W (S000001182), uncharacterized protein: target of positive regulation of transcription by RNA polymerase II, mutant phenotype, PMID 23435728
- RTN2 (S000002363), Rtn2p: target of positive regulation of transcription by RNA polymerase II, mutant phenotype, PMID 23435728
- SIP18 (S000004787), Sip18p: target of positive regulation of transcription by RNA polymerase II, mutant phenotype, PMID 23435728
- GRE1 (S000006144), Gre1p: target of positive regulation of transcription by RNA polymerase II, mutant phenotype, PMID 23435728
- CDC28 (S000000364), cyclin-dependent serine/threonine-protein kinase CDC28: target of positive regulation of transcription by RNA polymerase II, mutant phenotype, during or as part of cellular response to osmotic stress, PMID 24508389
